An enzyme

## Reaction
- sulfofucose + NAD+ = 6-deoxy-6-sulfo-D-galactono-1,5-lactone + NADH + H+

## Reactions in KEGG
- Sulfofucose + NAD+ <=> 6-Deoxy-6-sulfo-D-galactono-1,5-lactone + NADH + H+ (R13611)

## Substrates
- sulfofucose; NAD+

## Products
- 6-deoxy-6-sulfo-D-galactono-1,5-lactone; NADH; H+

## Pathways
- Sulfoquinovose metabolism (ec00566)

This enzyme is sulfofucose 1-dehydrogenase.
EC 1.1.1.444
Class: Oxidoreductases > Acting on the CH-OH group of donors > With NAD+ or NADP+ as acceptor
Systematic name: 6-deoxy-6-sulfo-D-galactopyranose:NAD+ 1-oxidoreductase
Also called: sulfofucose dehydrogenase; SfcH

## Comment
- This enzyme, characterized from the bacterium Paracoccus wurundjeri strain Merri, participates in a sulfofucose degradation pathway. Activity with NADP+ is 28% of that with NAD+. cf. EC 1.1.1.390, sulfoquinovose 1-dehydrogenase.

## Orthologs
- sulfofucose 1-dehydrogenase (sfcH, K28731)

## History
- EC 1.1.1.444 created 2025

## References
- Stewart AWE et al. Tandem sulfofucolytic-sulfolactate sulfolyase pathway for catabolism of the rare sulfosugar sulfofucose. mBio 16:e0184025 (2025) PMID:40823846
